Candidate Homo sapiens genes, from OCR of the figure and alias matching: ENO1-IT1, TNFSF9, CTNNB1, CDH1, METTL3, TLR4

Caption: Microbiome and host interaction in CRC. pks+ Escherichia coli: Produces the genotoxin colibactin, which induces DNA double-strand breaks and genomic instability. Enterotoxigenic Bacteroides fragilis (ETBF): Secretes BFT, which contributes to ROS generation and induces DNA damage; BFT also disrupts E-cadherin-mediated cell adhesion, activating β-catenin signaling. ETBF downregulates the tumor-suppressive microRNA, miR-149-3p. Fusobacterium nucleatum: Utilizes virulence factors (FadA and Fap2) to bind host E-cadherin and Gal-GalNAc, respectively. F. nucleatum promotes TNFSF9 gene expression, upregulates the lncRNA ENO1-IT1, and suppresses the m6A “writer” enzyme (METTL3) via the YAP signaling pathway. Other bacteria promote cholesterol biosynthesis. Commensal-derived metabolites, such as butyrate, function as HDAC inhibitors, while microbial LPS activates TLR4 and NF-κB signaling, collectively fostering an inflammatory and pro-tumorigenic microenvironment. BTF, Bacteroides fragilis toxin; CRC, colorectal cancer; Gal-GalNAc, galactose-N-acetyl-d-galactosamine; HDAC, histone deacetylase; LPS, lipopolysaccharide; ROS, reactive oxygen species; TLR4, Toll-like receptor 4
Paper: Microbiota-host interaction in colorectal cancer: emerging computational technology, multi-omics integration, and mechanisms. Yinghong Lu, et al. Cancer Biol Med. 2026 May 15;23(5). PMC13244307, F1
Pathway figure: Microbiome and host interaction in CRC
